1-Methyl-4-phenylpyridinium (part 8 of 10)
Homo sapiens, Comparative Toxicogenomics Database, MeSH D015655

- Pioglitazone promotes the reaction [[1-Methyl-4-phenylpyridinium results in increased glutathione metabolic process] which results in increased abundance of Glutathione], in Neural Stem Cells, Cell Line, Tumor (PMID 30965670)
- Simvastatin inhibits the reaction [1-Methyl-4-phenylpyridinium results in increased glutathione metabolic process], in Neural Stem Cells, Cell Line, Tumor (PMID 30513525)
- Simvastatin inhibits the reaction [[1-Methyl-4-phenylpyridinium results in increased glutathione metabolic process] which results in decreased abundance of Glutathione], in Neural Stem Cells, Cell Line, Tumor (PMID 30513525)
- tideglusib promotes the reaction [1-Methyl-4-phenylpyridinium results in increased glutathione metabolic process], in Neural Stem Cells, Cell Line, Tumor (PMID 30965670)
- tideglusib promotes the reaction [[1-Methyl-4-phenylpyridinium results in increased glutathione metabolic process] which results in increased abundance of Glutathione], in Neural Stem Cells, Cell Line, Tumor (PMID 30965670)
- Vitamin E inhibits the reaction [1-Methyl-4-phenylpyridinium results in increased glutathione metabolic process], in Neural Stem Cells, Cell Line, Tumor (PMID 30513525)
- Vitamin E inhibits the reaction [[1-Methyl-4-phenylpyridinium results in increased glutathione metabolic process] which results in decreased abundance of Glutathione], in Neural Stem Cells, Cell Line, Tumor (PMID 30513525)
- [1-Methyl-4-phenylpyridinium results in increased positive regulation of transferase activity] which results in increased glutathione transferase activity, in Neural Stem Cells, Cell Line, Tumor (PMID 30965670)
- Pioglitazone inhibits the reaction [[1-Methyl-4-phenylpyridinium results in increased positive regulation of transferase activity] which results in increased glutathione transferase activity], in Neural Stem Cells, Cell Line, Tumor (PMID 30965670)
- tideglusib promotes the reaction [[1-Methyl-4-phenylpyridinium results in increased positive regulation of transferase activity] which results in increased glutathione transferase activity], in Neural Stem Cells, Cell Line, Tumor (PMID 30965670)
- 1-Methyl-4-phenylpyridinium results in decreased guanine biosynthetic process, in Dopaminergic Neurons, Cell Line, Transformed (PMID 24810058)
- 1-Methyl-4-phenylpyridinium results in increased histamine biosynthetic process, in Substantia Nigra (PMID 30195017)
- 1-Methyl-4-phenylpyridinium results in increased histone H3-K14 acetylation, in Neurons, Cell Line, Tumor (PMID 26768367)
- SIRT1 protein affects the reaction [1-Methyl-4-phenylpyridinium results in increased histone H3-K14 acetylation], in Neurons, Cell Line, Tumor (PMID 26768367)
- 1-Methyl-4-phenylpyridinium results in increased hydrogen peroxide biosynthetic process, in Neurons, Cell Line, Tumor (PMID 26141122)
- PPARGC1A protein inhibits the reaction [1-Methyl-4-phenylpyridinium results in increased hydrogen peroxide biosynthetic process], in Neurons, Cell Line, Tumor (PMID 26141122)
- 1-Methyl-4-phenylpyridinium results in increased inflammatory response, in Neurons, Cell Line, Tumor (PMID 34773593, 34783303, 35481549)
- [1-Methyl-4-phenylpyridinium results in increased inflammatory response] which results in increased secretion of IL1B protein, in Neurons, Cell Line, Tumor (PMID 36515797)
- [1-Methyl-4-phenylpyridinium results in increased inflammatory response] which results in increased secretion of IL6 protein, in Neurons, Cell Line, Tumor (PMID 36515797)
- [1-Methyl-4-phenylpyridinium results in increased inflammatory response] which results in increased secretion of TNF protein, in Neurons, Cell Line, Tumor (PMID 36515797)
- BACE1-AS affects the reaction [1-Methyl-4-phenylpyridinium results in increased inflammatory response], in Neurons, Cell Line, Tumor (PMID 35481549)
- KDM7A-DT inhibits the reaction [1-Methyl-4-phenylpyridinium results in increased inflammatory response], in Neurons, Cell Line, Tumor (PMID 34773593)
- KPNA4 protein inhibits the reaction [MIR671 mRNA inhibits the reaction [[1-Methyl-4-phenylpyridinium results in increased inflammatory response] which results in increased secretion of IL1B protein]], in Neurons, Cell Line, Tumor (PMID 36515797)
- KPNA4 protein inhibits the reaction [MIR671 mRNA inhibits the reaction [[1-Methyl-4-phenylpyridinium results in increased inflammatory response] which results in increased secretion of IL6 protein]], in Neurons, Cell Line, Tumor (PMID 36515797)
- KPNA4 protein inhibits the reaction [MIR671 mRNA inhibits the reaction [[1-Methyl-4-phenylpyridinium results in increased inflammatory response] which results in increased secretion of TNF protein]], in Neurons, Cell Line, Tumor (PMID 36515797)
- MIR214 affects the reaction [BACE1-AS affects the reaction [1-Methyl-4-phenylpyridinium results in increased inflammatory response]], in Neurons, Cell Line, Tumor (PMID 35481549)
- MIR671 affects the reaction [UCA1 affects the reaction [[1-Methyl-4-phenylpyridinium results in increased inflammatory response] which results in increased secretion of IL1B protein]], in Neurons, Cell Line, Tumor (PMID 36515797)
- MIR671 affects the reaction [UCA1 affects the reaction [[1-Methyl-4-phenylpyridinium results in increased inflammatory response] which results in increased secretion of IL6 protein]], in Neurons, Cell Line, Tumor (PMID 36515797)
- MIR671 affects the reaction [UCA1 affects the reaction [[1-Methyl-4-phenylpyridinium results in increased inflammatory response] which results in increased secretion of TNF protein]], in Neurons, Cell Line, Tumor (PMID 36515797)
- MIR671 mRNA inhibits the reaction [[1-Methyl-4-phenylpyridinium results in increased inflammatory response] which results in increased secretion of IL1B protein], in Neurons, Cell Line, Tumor (PMID 36515797)
- MIR671 mRNA inhibits the reaction [[1-Methyl-4-phenylpyridinium results in increased inflammatory response] which results in increased secretion of IL6 protein], in Neurons, Cell Line, Tumor (PMID 36515797)
- MIR671 mRNA inhibits the reaction [[1-Methyl-4-phenylpyridinium results in increased inflammatory response] which results in increased secretion of TNF protein], in Neurons, Cell Line, Tumor (PMID 36515797)
- SNHG12 inhibits the reaction [1-Methyl-4-phenylpyridinium results in increased inflammatory response], in Neurons, Cell Line, Tumor (PMID 34783303)
- UCA1 affects the reaction [[1-Methyl-4-phenylpyridinium results in increased inflammatory response] which results in increased secretion of IL1B protein], in Neurons, Cell Line, Tumor (PMID 36515797)
- UCA1 affects the reaction [[1-Methyl-4-phenylpyridinium results in increased inflammatory response] which results in increased secretion of IL6 protein], in Neurons, Cell Line, Tumor (PMID 36515797)
- UCA1 affects the reaction [[1-Methyl-4-phenylpyridinium results in increased inflammatory response] which results in increased secretion of TNF protein], in Neurons, Cell Line, Tumor (PMID 36515797)
- 1-Methyl-4-phenylpyridinium promotes the reaction [Hydrogen Peroxide results in increased inorganic cation import across plasma membrane], in Neural Stem Cells, Cell Line, Tumor (PMID 27957685)
- 1-Methyl-4-phenylpyridinium promotes the reaction [TRPM2 protein results in increased inorganic cation import across plasma membrane], in Neural Stem Cells, Cell Line, Tumor (PMID 27957685)
- 4-amylcinnamoylanthranilic acid inhibits the reaction [1-Methyl-4-phenylpyridinium promotes the reaction [Hydrogen Peroxide results in increased inorganic cation import across plasma membrane]], in Neural Stem Cells, Cell Line, Tumor (PMID 27957685)
- Acetylcysteine inhibits the reaction [1-Methyl-4-phenylpyridinium promotes the reaction [Hydrogen Peroxide results in increased inorganic cation import across plasma membrane]], in Neural Stem Cells, Cell Line, Tumor (PMID 27957685)
- Flufenamic Acid inhibits the reaction [1-Methyl-4-phenylpyridinium promotes the reaction [Hydrogen Peroxide results in increased inorganic cation import across plasma membrane]], in Neural Stem Cells, Cell Line, Tumor (PMID 27957685)
- Resveratrol inhibits the reaction [1-Methyl-4-phenylpyridinium promotes the reaction [Hydrogen Peroxide results in increased inorganic cation import across plasma membrane]], in Neural Stem Cells, Cell Line, Tumor (PMID 27957685)
- TRPM2 protein promotes the reaction [1-Methyl-4-phenylpyridinium promotes the reaction [Hydrogen Peroxide results in increased inorganic cation import across plasma membrane]], in Neural Stem Cells, Cell Line, Tumor (PMID 27957685)
- 1-Methyl-4-phenylpyridinium results in decreased inosine biosynthetic process, in Dopaminergic Neurons, Cell Line, Transformed (PMID 24810058)
- 1-Methyl-4-phenylpyridinium results in increased JUN kinase activity, in Neurons, Cell Line, Tumor (PMID 10737593)
- 1-Methyl-4-phenylpyridinium results in increased lactate biosynthetic process, in Dopaminergic Neurons, Cell Line, Transformed (PMID 24810058)
- 1-Methyl-4-phenylpyridinium results in increased lactate dehydrogenase activity, in Neurons, Cell Line, Tumor (PMID 32968928, 9914521)
- 1-Methyl-4-phenylpyridinium results in increased lactate dehydrogenase activity, in HeLa Cells (PMID 9914521)
- 1-Methyl-4-phenylpyridinium results in increased lactate dehydrogenase activity, in Neurons, Cell Line, Tumor, Extracellular Fluid (PMID 34783303, 35481549)
- [1-Methyl-4-phenylpyridinium results in increased pyroptosis] which results in increased lactate dehydrogenase activity, in Neurons, Cell Line, Tumor (PMID 32968928)
- BACE1-AS affects the reaction [1-Methyl-4-phenylpyridinium results in increased lactate dehydrogenase activity], in Neurons, Cell Line, Tumor, Extracellular Fluid (PMID 35481549)
- CDIP1 protein inhibits the reaction [MIR214 inhibits the reaction [1-Methyl-4-phenylpyridinium results in increased lactate dehydrogenase activity]], in Neurons, Cell Line, Tumor, Extracellular Fluid (PMID 35481549)
- ELAVL1 protein affects the reaction [MIR326 affects the reaction [1-Methyl-4-phenylpyridinium results in increased lactate dehydrogenase activity]], in Neurons, Cell Line, Tumor (PMID 32968928)
- HOTAIR affects the reaction [1-Methyl-4-phenylpyridinium results in increased lactate dehydrogenase activity], in Neurons, Cell Line, Tumor (PMID 32968928)
- HOTAIR affects the reaction [[1-Methyl-4-phenylpyridinium results in increased pyroptosis] which results in increased lactate dehydrogenase activity], in Neurons, Cell Line, Tumor (PMID 32968928)
- HOTAIR affects the reaction [MIR326 affects the reaction [1-Methyl-4-phenylpyridinium results in increased lactate dehydrogenase activity]], in Neurons, Cell Line, Tumor (PMID 32968928)
- MIR214 affects the reaction [BACE1-AS affects the reaction [1-Methyl-4-phenylpyridinium results in increased lactate dehydrogenase activity]], in Neurons, Cell Line, Tumor, Extracellular Fluid (PMID 35481549)
- MIR214 inhibits the reaction [1-Methyl-4-phenylpyridinium results in increased lactate dehydrogenase activity], in Neurons, Cell Line, Tumor, Extracellular Fluid (PMID 35481549)
- MIR326 affects the reaction [1-Methyl-4-phenylpyridinium results in increased lactate dehydrogenase activity], in Neurons, Cell Line, Tumor (PMID 32968928)
- SNHG12 inhibits the reaction [1-Methyl-4-phenylpyridinium results in increased lactate dehydrogenase activity], in Neurons, Cell Line, Tumor, Extracellular Fluid (PMID 34783303)
- 1-Methyl-4-phenylpyridinium results in decreased L-alanine biosynthetic process, in Dopaminergic Neurons, Cell Line, Transformed (PMID 24810058)
- 1-Methyl-4-phenylpyridinium results in decreased L-asparagine biosynthetic process, in Dopaminergic Neurons, Cell Line, Transformed (PMID 24810058)
- 1-Methyl-4-phenylpyridinium results in decreased L-glutamate biosynthetic process, in Dopaminergic Neurons, Cell Line, Transformed (PMID 24810058)
- 1-Methyl-4-phenylpyridinium results in increased lipid oxidation, in Neural Stem Cells, Cell Line, Tumor (PMID 30513525, 31342299)
- 1-Methyl-4-phenylpyridinium results in increased lipid oxidation, in Neurons, Cell Line, Tumor (PMID 37822284)
- [1-Methyl-4-phenylpyridinium results in increased lipid oxidation] which results in increased abundance of Malondialdehyde, in Neural Stem Cells, Cell Line, Tumor (PMID 30513525)
- [1-Methyl-4-phenylpyridinium results in increased lipid oxidation] which results in increased abundance of Malondialdehyde, in Neurons, Cell Line, Tumor (PMID 37822284)
- [1-Methyl-4-phenylpyridinium results in increased lipid oxidation] which results in increased abundance of Thiobarbituric Acid Reactive Substances, in Neural Stem Cells, Cell Line, Tumor (PMID 31342299)
- AKT activator SC79 inhibits the reaction [1-Methyl-4-phenylpyridinium results in increased lipid oxidation], in Neural Stem Cells, Cell Line, Tumor (PMID 31342299)
- AKT activator SC79 inhibits the reaction [[1-Methyl-4-phenylpyridinium results in increased lipid oxidation] which results in increased abundance of Thiobarbituric Acid Reactive Substances], in Neural Stem Cells, Cell Line, Tumor (PMID 31342299)
- DLGAP4 mRNA alternative form inhibits the reaction [[1-Methyl-4-phenylpyridinium results in increased lipid oxidation] which results in increased abundance of Malondialdehyde], in Neurons, Cell Line, Tumor (PMID 37822284)
- HMGA2 protein affects the reaction [DLGAP4 mRNA alternative form inhibits the reaction [[1-Methyl-4-phenylpyridinium results in increased lipid oxidation] which results in increased abundance of Malondialdehyde]], in Neurons, Cell Line, Tumor (PMID 37822284)
- Simvastatin inhibits the reaction [1-Methyl-4-phenylpyridinium results in increased lipid oxidation], in Neural Stem Cells, Cell Line, Tumor (PMID 30513525)
- Simvastatin inhibits the reaction [[1-Methyl-4-phenylpyridinium results in increased lipid oxidation] which results in increased abundance of Malondialdehyde], in Neural Stem Cells, Cell Line, Tumor (PMID 30513525)
- Vitamin E inhibits the reaction [1-Methyl-4-phenylpyridinium results in increased lipid oxidation], in Neural Stem Cells, Cell Line, Tumor (PMID 30513525)
- Vitamin E inhibits the reaction [[1-Methyl-4-phenylpyridinium results in increased lipid oxidation] which results in increased abundance of Malondialdehyde], in Neural Stem Cells, Cell Line, Tumor (PMID 30513525)
- 1-Methyl-4-phenylpyridinium results in increased L-phenylalanine biosynthetic process, in Dopaminergic Neurons, Cell Line, Transformed (PMID 24810058)
- 1-Methyl-4-phenylpyridinium results in decreased L-proline biosynthetic process, in Dopaminergic Neurons, Cell Line, Transformed (PMID 24810058)
- 1-Methyl-4-phenylpyridinium results in decreased L-serine biosynthetic process, in Dopaminergic Neurons, Cell Line, Transformed (PMID 24810058)
- 1-Methyl-4-phenylpyridinium results in increased lysine biosynthetic process, in Dopaminergic Neurons, Cell Line, Transformed (PMID 24810058)
- 1-Methyl-4-phenylpyridinium results in increased mitochondrial depolarization, in Neural Stem Cells, Cell Line, Tumor (PMID 31342299)
- 1-Methyl-4-phenylpyridinium results in increased mitochondrial depolarization, in Neurons, Cell Line, Tumor, Mitochondria (PMID 33414358)
- AKT activator SC79 inhibits the reaction [1-Methyl-4-phenylpyridinium results in increased mitochondrial depolarization], in Neural Stem Cells, Cell Line, Tumor (PMID 31342299)
- MIR6862-1 mRNA promotes the reaction [1-Methyl-4-phenylpyridinium results in increased mitochondrial depolarization], in Neurons, Cell Line, Tumor, Mitochondria (PMID 33414358)
- 1-Methyl-4-phenylpyridinium results in decreased mitochondrial DNA replication, in HeLa Cells, Mitochondria (PMID 9914521)
- 1-Methyl-4-phenylpyridinium results in decreased mitochondrial DNA replication, in Neurons, Cell Line, Tumor, Mitochondria (PMID 9914521)
- 1-Methyl-4-phenylpyridinium results in increased mitochondrial fragmentation involved in apoptotic process, in Neural Stem Cells, Cell Line, Tumor, Mitochondria (PMID 31253394)
- ELAVL1 protein promotes the reaction [1-Methyl-4-phenylpyridinium results in increased mitochondrial fragmentation involved in apoptotic process], in Neural Stem Cells, Cell Line, Tumor, Mitochondria (PMID 31253394)
- 1-Methyl-4-phenylpyridinium results in decreased mitochondrial genome maintenance, in Neural Stem Cells, Cell Line, Tumor (PMID 27366949)
- Dronabinol inhibits the reaction [1-Methyl-4-phenylpyridinium results in decreased mitochondrial genome maintenance], in Neural Stem Cells, Cell Line, Tumor (PMID 27366949)
- 1-Methyl-4-phenylpyridinium affects mitochondrion localization, in Neurons, Cell Line, Tumor (PMID 21615675)
- 1-Methyl-4-phenylpyridinium results in decreased mitochondrion organization, in Neurons, Cell Line, Tumor (PMID 21615675, 22558453, 33472166)
- Acetylcysteine inhibits the reaction [1-Methyl-4-phenylpyridinium results in decreased mitochondrion organization], in Neurons, Cell Line, Tumor (PMID 21615675)
- DNM1L protein affects the reaction [1-Methyl-4-phenylpyridinium results in decreased mitochondrion organization], in Neurons, Cell Line, Tumor (PMID 21615675)
- SNCA protein affects the reaction [1-Methyl-4-phenylpyridinium results in decreased mitochondrion organization], in Neurons, Cell Line, Tumor (PMID 22558453)
- STUB1 protein inhibits the reaction [1-Methyl-4-phenylpyridinium results in decreased mitochondrion organization], in Neurons, Cell Line, Tumor (PMID 33472166)
- 1-Methyl-4-phenylpyridinium results in increased monoatomic ion transport, in Cell Line, Tumor (PMID 18651719)
- Nifedipine inhibits the reaction [1-Methyl-4-phenylpyridinium results in increased monoatomic ion transport], in Cell Line, Tumor (PMID 18651719)
- miltirone inhibits the reaction [[1-Methyl-4-phenylpyridinium results in increased positive regulation of reactive oxygen species biosynthetic process] which results in increased negative regulation of apoptotic process], in Bone Marrow, Cell Line, Tumor (PMID 35810264)
- 1-Methyl-4-phenylpyridinium results in increased negative regulation of ATP biosynthetic process, in HEK293 Cells (PMID 35904214)
- EVA1A protein promotes the reaction [1-Methyl-4-phenylpyridinium results in increased negative regulation of ATP biosynthetic process], in Cell Line, Tumor (PMID 36078115)
- MTERF3 protein inhibits the reaction [1-Methyl-4-phenylpyridinium results in increased negative regulation of ATP biosynthetic process], in HEK293 Cells (PMID 35904214)
- 1,3-bis(4-hydroxyphenyl)-4-methyl-5-(4-(2-piperidinylethoxy)phenol)-1H-pyrazole inhibits the reaction [luteolin-7-glucoside inhibits the reaction [1-Methyl-4-phenylpyridinium results in increased negative regulation of cell population proliferation]], in Neural Stem Cells, Cell Line, Tumor (PMID 31381935)
- 1-Methyl-4-phenylpyridinium promotes the reaction [TRPM2 protein results in increased negative regulation of cell population proliferation], in Neural Stem Cells, Cell Line, Tumor (PMID 27957685)
- 1-Methyl-4-phenylpyridinium results in increased negative regulation of cell population proliferation, in Induced Pluripotent Stem Cells, Neurons, Cells, Cultured (PMID 29471019)
- 1-Methyl-4-phenylpyridinium results in increased negative regulation of cell population proliferation, in Neural Stem Cells, Cell Line, Tumor (PMID 27957685, 28688763, 28958159)
- 1-Methyl-4-phenylpyridinium results in increased negative regulation of cell population proliferation, in Neural Stem Cells, Cell Line (PMID 28187263)
- 1-Methyl-4-phenylpyridinium results in increased negative regulation of cell population proliferation, in Dopaminergic Neurons, Cell Line, Tumor (PMID 28481321)
- 1-Methyl-4-phenylpyridinium results in increased negative regulation of cell population proliferation, in Hep G2 Cells (PMID 32949729)
- 1-Methyl-4-phenylpyridinium results in increased negative regulation of cell population proliferation, in Induced Pluripotent Stem Cells (PMID 32949729)
- 1-Methyl-4-phenylpyridinium results in increased negative regulation of cell population proliferation, in Neural Stem Cells (PMID 32949729)
- 2,3,5,4'-tetrahydroxystilbene 2-O-glucopyranoside inhibits the reaction [1-Methyl-4-phenylpyridinium results in increased negative regulation of cell population proliferation], in Neural Stem Cells, Cell Line (PMID 28187263)
- 2-(4-morpholinyl)-8-phenyl-4H-1-benzopyran-4-one inhibits the reaction [AKT activator SC79 inhibits the reaction [1-Methyl-4-phenylpyridinium results in increased negative regulation of cell population proliferation]], in Neural Stem Cells, Cell Line, Tumor (PMID 31342299)
- 2-(4-morpholinyl)-8-phenyl-4H-1-benzopyran-4-one promotes the reaction [1-Methyl-4-phenylpyridinium results in increased negative regulation of cell population proliferation], in Neural Stem Cells, Cell Line, Tumor (PMID 31342299)
- 4-(2-phenyl-5,7-bis(trifluoromethyl)pyrazolo(1,5-a)pyrimidin-3-yl)phenol inhibits the reaction [luteolin-7-glucoside inhibits the reaction [1-Methyl-4-phenylpyridinium results in increased negative regulation of cell population proliferation]], in Neural Stem Cells, Cell Line, Tumor (PMID 31381935)
- Acetylcysteine inhibits the reaction [1-Methyl-4-phenylpyridinium results in increased negative regulation of cell population proliferation], in Neural Stem Cells, Cell Line, Tumor (PMID 27957685)
- AKT1 protein inhibits the reaction [1-Methyl-4-phenylpyridinium results in increased negative regulation of cell population proliferation], in Neural Stem Cells, Cell Line, Tumor (PMID 31342299)
- AKT1 protein promotes the reaction [AKT activator SC79 inhibits the reaction [1-Methyl-4-phenylpyridinium results in increased negative regulation of cell population proliferation]], in Neural Stem Cells, Cell Line, Tumor (PMID 31342299)
- AKT activator SC79 inhibits the reaction [1-Methyl-4-phenylpyridinium results in increased negative regulation of cell population proliferation], in Neural Stem Cells, Cell Line, Tumor (PMID 31342299)
- [AQP9 protein results in increased susceptibility to 1-Methyl-4-phenylpyridinium] which results in increased negative regulation of cell population proliferation, in HEK293 Cells (PMID 29566083)
- atractylenolide I inhibits the reaction [1-Methyl-4-phenylpyridinium results in increased negative regulation of cell population proliferation], in Dopaminergic Neurons, Cell Line, Tumor (PMID 28481321)
- beta-Naphthoflavone inhibits the reaction [1-Methyl-4-phenylpyridinium results in increased negative regulation of cell population proliferation], in Neural Stem Cells, Cell Line, Tumor (PMID 30373287)
- Curcumin inhibits the reaction [1-Methyl-4-phenylpyridinium results in increased negative regulation of cell population proliferation], in Neural Stem Cells, Cell Line, Tumor (PMID 30463061)
- Ethanol inhibits the reaction [1-Methyl-4-phenylpyridinium results in increased negative regulation of cell population proliferation], in Neural Stem Cells, Cell Line, Tumor (PMID 30373287)
- Flufenamic Acid inhibits the reaction [1-Methyl-4-phenylpyridinium results in increased negative regulation of cell population proliferation], in Neural Stem Cells, Cell Line, Tumor (PMID 27957685)
- Fulvestrant inhibits the reaction [luteolin-7-glucoside inhibits the reaction [1-Methyl-4-phenylpyridinium results in increased negative regulation of cell population proliferation]], in Neural Stem Cells, Cell Line, Tumor (PMID 31381935)
- gedunin inhibits the reaction [1-Methyl-4-phenylpyridinium results in increased negative regulation of cell population proliferation], in Induced Pluripotent Stem Cells, Neurons, Cells, Cultured (PMID 29471019)
- luteolin-7-glucoside inhibits the reaction [1-Methyl-4-phenylpyridinium results in increased negative regulation of cell population proliferation], in Neural Stem Cells, Cell Line, Tumor (PMID 31381935)
- MIR30B mRNA inhibits the reaction [1-Methyl-4-phenylpyridinium results in increased negative regulation of cell population proliferation], in Neural Stem Cells, Cell Line, Tumor (PMID 32154657)
- MIR599 mRNA inhibits the reaction [1-Methyl-4-phenylpyridinium results in increased negative regulation of cell population proliferation], in Neural Stem Cells, Cell Line, Tumor (PMID 30720180)
- MK 2206 inhibits the reaction [AKT activator SC79 inhibits the reaction [1-Methyl-4-phenylpyridinium results in increased negative regulation of cell population proliferation]], in Neural Stem Cells, Cell Line, Tumor (PMID 31342299)
- MK 2206 promotes the reaction [1-Methyl-4-phenylpyridinium results in increased negative regulation of cell population proliferation], in Neural Stem Cells, Cell Line, Tumor (PMID 31342299)
- NEAT1 mRNA promotes the reaction [1-Methyl-4-phenylpyridinium results in increased negative regulation of cell population proliferation], in Neural Stem Cells, Cell Line, Tumor (PMID 31228597)
- NFE2L2 promotes the reaction [Simvastatin inhibits the reaction [1-Methyl-4-phenylpyridinium results in increased negative regulation of cell population proliferation]], in Neural Stem Cells, Cell Line, Tumor (PMID 30513525)
- NFE2L2 protein inhibits the reaction [1-Methyl-4-phenylpyridinium results in increased negative regulation of cell population proliferation], in Neural Stem Cells, Cell Line, Tumor (PMID 31342299)
- NFE2L2 protein promotes the reaction [AKT activator SC79 inhibits the reaction [1-Methyl-4-phenylpyridinium results in increased negative regulation of cell population proliferation]], in Neural Stem Cells, Cell Line, Tumor (PMID 31342299)
- NFE2L2 protein promotes the reaction [tideglusib inhibits the reaction [1-Methyl-4-phenylpyridinium results in increased negative regulation of cell population proliferation]], in Neural Stem Cells, Cell Line, Tumor (PMID 30965670)
- Pioglitazone inhibits the reaction [1-Methyl-4-phenylpyridinium results in increased negative regulation of cell population proliferation], in Neural Stem Cells, Cell Line, Tumor (PMID 30965670)
- Resveratrol inhibits the reaction [1-Methyl-4-phenylpyridinium results in increased negative regulation of cell population proliferation], in Neural Stem Cells, Cell Line, Tumor (PMID 27957685)
- Simvastatin inhibits the reaction [1-Methyl-4-phenylpyridinium results in increased negative regulation of cell population proliferation], in Neural Stem Cells, Cell Line, Tumor (PMID 30513525)
- SLC30A10 protein inhibits the reaction [1-Methyl-4-phenylpyridinium results in increased negative regulation of cell population proliferation], in Neural Stem Cells, Cell Line, Tumor (PMID 28688763)
- [SLC6A3 protein results in increased susceptibility to 1-Methyl-4-phenylpyridinium] which results in increased negative regulation of cell population proliferation, in HEK293 Cells (PMID 29566083)
- STAT3 protein promotes the reaction [1-Methyl-4-phenylpyridinium results in increased negative regulation of cell population proliferation], in Neural Stem Cells, Cell Line, Tumor (PMID 28958159)
- tideglusib inhibits the reaction [1-Methyl-4-phenylpyridinium results in increased negative regulation of cell population proliferation], in Neural Stem Cells, Cell Line, Tumor (PMID 30965670)
- TRPM2 protein promotes the reaction [1-Methyl-4-phenylpyridinium results in increased negative regulation of cell population proliferation], in Neural Stem Cells, Cell Line, Tumor (PMID 27957685)
- Vitamin E inhibits the reaction [1-Methyl-4-phenylpyridinium results in increased negative regulation of cell population proliferation], in Neural Stem Cells, Cell Line, Tumor (PMID 30513525)
- zinc protoporphyrin inhibits the reaction [atractylenolide I inhibits the reaction [1-Methyl-4-phenylpyridinium results in increased negative regulation of cell population proliferation]], in Dopaminergic Neurons, Cell Line, Tumor (PMID 28481321)
- [[Barium results in increased negative regulation of membrane potential] which results in increased negative regulation of ion transmembrane transporter activity] which results in decreased uptake of 1-Methyl-4-phenylpyridinium, in Astrocytes, Cells, Cultured (PMID 12485400)
- [Cimetidine results in increased negative regulation of ion transmembrane transporter activity] which results in decreased uptake of 1-Methyl-4-phenylpyridinium, in Astrocytes, Cells, Cultured (PMID 12485400)
- [Clonidine results in increased negative regulation of ion transmembrane transporter activity] which results in decreased uptake of 1-Methyl-4-phenylpyridinium, in Astrocytes, Cells, Cultured (PMID 12485400)
